Organism: Homo sapiens
Source: miRTarBase
Content: experimentally tested microRNA to target interactions; genes are those of the organism named

Repressed targets with strong evidence (10):
- FBXW7 (F-box and WD repeat domain containing 7): Luciferase reporter assay, qRT-PCR, Western blot (site TTGCCAA); PMID 27648365
- FOXO3 (forkhead box O3): Luciferase reporter assay, Western blotting, Immunoprecipitaion (IP), Immunofluorescence, qRT-PCR; PMID 33997179
- LRP6 (LDL receptor related protein 6): Luciferase reporter assay, Western blotting, qRT-PCR; PMID 32867570
- MYADM (myeloid associated differentiation marker): Luciferase reporter assay, Western blot; PMID 27199451
- MYC (MYC proto-oncogene, bHLH transcription factor): Luciferase reporter assay, Western blotting, qRT-PCR; PMID 32867570
- NOX4 (NADPH oxidase 4): Luciferase reporter assay, qRT-PCR, Western blot; PMID 27207535
- SCO2 (synthesis of cytochrome C oxidase 2): Immunoprecipitaion, Luciferase reporter assay, qRT-PCR, Western blot; PMID 26309161
- SMAD3 (SMAD family member 3): Luciferase reporter assay, qRT-PCR; PMID 32067333
- STAT5B (signal transducer and activator of transcription 5B): Luciferase reporter assay; PMID 25231457
- TERF2 (telomeric repeat binding factor 2): Luciferase reporter assay, Western blotting (site AAAUCCCUGGUAAUCUGUAGAACCUUCUCC); PMID 36426578

Weak evidence from CLASH, PMID 23622248 (3):
- RPS6 (ribosomal protein S6)
- SLC35B4 (solute carrier family 35 member B4)
- ZNG1A (Zn regulated GTPase metalloprotein activator 1A)

Weak evidence from HITS-CLIP, PMID 19536157 (4):
- ABCF2 (ATP binding cassette subfamily F member 2)
- PGM2L1 (phosphoglucomutase 2 like 1)
- PYGO2 (pygopus family PHD finger 2)
- VHLL (VHL like)

Weak evidence from HITS-CLIP, PMID 23313552 (5):
- ASXL2 (ASXL transcriptional regulator 2)
- TFRC (transferrin receptor)
- ALDH1A3 (aldehyde dehydrogenase 1 family member A3)
- CDC50A (cell division cycle 50 P4-ATPase accessory subunit A)
- EBNA1BP2 (EBNA1 binding protein 2)

Weak evidence from HITS-CLIP, PMID 23706177 (2):
CPA4, GSTO2

Weak evidence from PAR-CLIP, PMID 20371350 (2):
- RIMBP3C (RIMS binding protein 3C)
- MOCS3 (molybdenum cofactor synthesis 3)

Weak evidence from PAR-CLIP, PMID 21572407 (2):
- ARID5B (AT-rich interaction domain 5B)
- DUSP1 (dual specificity phosphatase 1)

Weak evidence from PAR-CLIP, PMID 22012620 (1):
YWHAE

Weak evidence from PAR-CLIP, PMID 22100165 (5):
- HPS4 (HPS4 biogenesis of lysosomal organelles complex 3 subunit 2)
- KCNJ10 (potassium inwardly rectifying channel subfamily J member 10)
- STAMBP (STAM binding protein)
- VAMP3 (vesicle associated membrane protein 3)
- ZC4H2 (zinc finger C4H2-type containing)

Weak evidence from PAR-CLIP, PMID 23446348 (4):
- PSD3 (pleckstrin and Sec7 domain containing 3)
- SCIN (scinderin)
- TOR1B (torsin family 1 member B)
- ZNF704 (zinc finger protein 704)

Weak evidence from PAR-CLIP, PMID 26701625 (5):
- ACACA (acetyl-CoA carboxylase alpha)
- ACTG1 (actin gamma 1)
- DDA1 (DET1 and DDB1 associated 1)
- PRR14L (proline rich 14 like)
- RNMT (RNA guanine-7 methyltransferase)

Weak evidence from PAR-CLIP, PMID 27292025 (2):
- RTCB (RNA 2',3'-cyclic phosphate and 5'-OH ligase)
- FOXK2 (forkhead box K2)

microRNA: hsa-miR-182-3p
